Reaction: NADH + H+ + O2 + 2,6-Dichlorophenol <-> NAD+ + H2O + 2,6-Dichlorohydroquinone (SABIO-RK)